gamabufotalin
Homo sapiens, Comparative Toxicogenomics Database, MeSH C000612263

Gamabufotalin results in decreased expression of protein:
- ACTA2, MMP2, POSTN, TGFB1, VIM (PMID 33010222)
- BIRC5, CCNB1, CDC25C, CDK1 (PMID 31610157)

Gamabufotalin results in decreased expression of mRNA:
- AURKB, BIRC5, CA9, CCNB1, CDC25A, CDC25C, CDK1, PLAU (PMID 31610157)

Gamabufotalin results in increased expression of mRNA:
- CDKN1A, KDR, TIMP3, VEGFA (PMID 31610157)

Gamabufotalin results in decreased phosphorylation of protein:
- AKT1 (PMID 33010222)

Gamabufotalin affects the expression of protein:
- CDH1 (PMID 33010222)

Interactions in context:
- POSTN protein inhibits the reaction [gamabufotalin results in decreased expression of ACTA2 protein] (PMID 33010222)
- TGFB1 protein affects the reaction [gamabufotalin results in decreased expression of ACTA2 protein] (PMID 33010222)
- POSTN protein inhibits the reaction [gamabufotalin results in decreased phosphorylation of AKT1 protein] (PMID 33010222)
- TGFB1 protein affects the reaction [gamabufotalin results in decreased expression of AKT1 protein] (PMID 33010222)
- POSTN protein affects the reaction [gamabufotalin affects the expression of CDH1 protein] (PMID 33010222)
- TGFB1 protein affects the reaction [gamabufotalin affects the expression of CDH1 protein] (PMID 33010222)
- POSTN protein inhibits the reaction [gamabufotalin results in decreased expression of MMP2 protein] (PMID 33010222)
- TGFB1 protein affects the reaction [gamabufotalin results in decreased expression of MMP2 protein] (PMID 33010222)
- gamabufotalin promotes the reaction [TNFSF10 protein results in increased cleavage of PARP1 protein] (PMID 21259053)
- POSTN protein inhibits the reaction [gamabufotalin results in decreased expression of VIM protein] (PMID 33010222)
- TGFB1 protein affects the reaction [gamabufotalin results in decreased expression of POSTN protein] (PMID 33010222)
- TGFB1 protein affects the reaction [gamabufotalin results in decreased expression of VIM protein] (PMID 33010222)
- [chan su results in increased abundance of gamabufotalin] which results in increased susceptibility to TNFSF10 protein (PMID 21259053)

Effects on cell and tissue processes:
- gamabufotalin results in increased cell death, in Brain, Astrocytes, Cell Line, Tumor (PMID 31610157)
- gamabufotalin results in decreased cellular metabolic process, in Brain, Astrocytes, Cell Line, Tumor (PMID 31610157)
- SB202494 promotes the reaction [gamabufotalin results in decreased cellular metabolic process], in Brain, Astrocytes, Cell Line, Tumor (PMID 31610157)
- SB 203580 promotes the reaction [gamabufotalin results in decreased cellular metabolic process], in Brain, Astrocytes, Cell Line, Tumor (PMID 31610157)
- Wortmannin affects the reaction [gamabufotalin results in decreased cellular metabolic process], in Brain, Astrocytes, Cell Line, Tumor (PMID 31610157)
- [gamabufotalin results in increased negative regulation of mitotic cell cycle] which results in decreased G0 to G1 transition, in Brain, Astrocytes, Cell Line, Tumor (PMID 31610157)
- [gamabufotalin results in increased negative regulation of mitotic cell cycle] which results in increased G2/M transition of mitotic cell cycle, in Brain, Astrocytes, Cell Line, Tumor (PMID 31610157)
- [gamabufotalin results in increased negative regulation of mitotic cell cycle] which results in decreased mitotic S phase, in Brain, Astrocytes, Cell Line, Tumor (PMID 31610157)
- gamabufotalin results in increased negative regulation of mitotic cell cycle, in Brain, Astrocytes, Cell Line, Tumor (PMID 31610157)
- gamabufotalin results in decreased neuron projection extension, in Brain, Astrocytes, Cell Line, Tumor (PMID 31610157)
- gamabufotalin results in decreased plasma membrane organization, in Brain, Astrocytes, Cell Line, Tumor (PMID 31610157)
- gamabufotalin promotes the reaction [TNFSF10 protein results in increased positive regulation of apoptotic process], in Breast, MDA-MB-231 Cells (PMID 21259053)
- gamabufotalin promotes the reaction [TNFSF10 protein results in increased positive regulation of cysteine-type endopeptidase activity involved in apoptotic process], in Breast, MDA-MB-231 Cells (PMID 21259053)
